A biochemical reaction

[Equation]
ATP + L-Aspartate <=> ADP + 4-Phospho-L-aspartate

[Compounds]
ATP (C00002, C10H16N5O13P3)
ADP (C00008, C10H15N5O10P2)
L-Aspartate (C00049, C4H7NO4)
4-Phospho-L-aspartate (C03082, C4H8NO7P)

[Substrate-product pairs]
ATP / ADP (RC00002)
L-Aspartate / 4-Phospho-L-aspartate (RC00043)

[Pathways]
Glycine, serine and threonine metabolism (map00260)
Monobactam biosynthesis (map00261)
Cysteine and methionine metabolism (map00270)
Lysine biosynthesis (map00300)
Metabolic pathways (map01100)
Biosynthesis of secondary metabolites (map01110)
Microbial metabolism in diverse environments (map01120)
2-Oxocarboxylic acid metabolism (map01210)
Biosynthesis of amino acids (map01230)

[Modules]
Lysine biosynthesis, succinyl-DAP pathway, aspartate => lysine (M00016)
Methionine biosynthesis, aspartate => homoserine => methionine (M00017)
Threonine biosynthesis, aspartate => homoserine => threonine (M00018)
Ectoine biosynthesis, aspartate => ectoine (M00033)
Lysine biosynthesis, acetyl-DAP pathway, aspartate => lysine (M00525)
Lysine biosynthesis, DAP dehydrogenase pathway, aspartate => lysine (M00526)
Lysine biosynthesis, DAP aminotransferase pathway, aspartate => lysine (M00527)

The reaction described above: ATP:L-aspartate 4-phosphotransferase
KEGG reaction R00480

[Enzymes]
aspartate kinase (EC 2.7.2.4)

[Orthologs]
aspartate kinase (lysC, K00928): budding yeast HOM3; Arabidopsis AK3, AK-LYS1, CARAB-AK-LYS; E. coli lysC
bifunctional aspartokinase / homoserine dehydrogenase 1 (thrA, K12524): Arabidopsis AK-HSDH_I, AK-HSDH_II; E. coli thrA
bifunctional aspartokinase / homoserine dehydrogenase 2 (metL, K12525): E. coli metL
bifunctional diaminopimelate decarboxylase / aspartate kinase (lysAC, K12526)

[Cross-references]
RHEA: 23779
